Diazinon
Magallana gigas, Comparative Toxicogenomics Database, MeSH D003976

Diazinon results in decreased activity of protein:
- ACHE (PMID 15683842)
